# DNA endonuclease
KEGG ortholog K07500
